MNXR198142: reaction in the MetaNetX namespace

Reaction: 2 S-adenosyl-L-homocysteine + 2 H(+) + stigmasterol = 2 S-adenosyl-L-methionine + desmosterol
Mass and charge balanced.
Compounds:
- S-adenosyl-L-homocysteine (MNXM1102167; chebi:57856), C14H20N6O5S, charge 0, SMILES NC1=NC=NC2=C1N=CN2[C@@H]1O[C@H](CSCC[C@H]([NH3+])C(=O)[O-])[C@@H](O)[C@H]1O
- H(+) (MNXM1; mnx:PROTON), H, charge 1, SMILES [H+]
- stigmasterol (MNXM739074; chebi:28824), C29H48O, charge 0, SMILES CC[C@H](/C=C/[C@@H](C)[C@H]1CC[C@H]2[C@@H]3CC=C4C[C@@H](O)CC[C@]4(C)[C@H]3CC[C@]12C)C(C)C
- S-adenosyl-L-methionine (MNXM1363767; chebi:59789), C15H23N6O5S, charge 1, SMILES C[S+](CC[C@H]([NH3+])C(=O)[O-])C[C@H]1O[C@@H](N2C=NC3=C2N=CN=C3N)[C@H](O)[C@@H]1O
- desmosterol (MNXM730572; chebi:17737), C27H44O, charge 0, SMILES CC(C)=CCC[C@@H](C)[C@H]1CC[C@H]2[C@@H]3CC=C4C[C@@H](O)CC[C@]4(C)[C@H]3CC[C@]12C

The same reaction in each source database:
- ModelSEED rxn02644: 2 S-Adenosyl-L-methionine + Desmosterol = 2 S-Adenosyl-homocysteine + 2 H+ + Stigmasterol
